MNXR100062: Gamma-carotene transport

Reaction: gamma-carotene [side 1] = gamma-carotene [side 2]
Mass and charge balanced. Transport between compartments.
Compounds:
- gamma-carotene (MNXM1048; chebi:27740), C40H56, charge 0, SMILES CC(C)=CCC/C(C)=C/C=C/C(C)=C/C=C/C(C)=C/C=C/C=C(C)/C=C/C=C(C)/C=C/C1=C(C)CCCC1(C)C

The same reaction in each source database:
- BiGG GCAROtu (Gamma-carotene transport): Gamma-Carotene [u] = Gamma-Carotene [chloroplast]
- ModelSEED rxn33009 (TR_met706_c_p): gamma-Carotene [inside] = gamma-Carotene [outside]
